EC 2.3.1.35: glutamate N-acetyltransferase (BRENDA) (part 1 of 2)
Reaction: N2-Acetyl-L-ornithine + L-glutamate = L-ornithine + N-acetyl-L-glutamate
Class: Transferases > Acyltransferases > Transferring groups other than aminoacyl groups
Synonyms: acetylglutamate synthetase, acetylglutamate-acetylornithine transacetylase, acetylglutamic synthetase, acetylglutamic-acetylornithine transacetylase, acetylornithinase, acetylornithine glutamate acetyltransferase, acetyltransferase, glutamate, alpha-N-acetyl-L-ornithine:L-glutamate N-acetyltransferase, argJ, CLGAT, glutamate acetyltransferase, Mtb OAT, N-acetyl-L-glutamate synthetase, OAT, OAT2, OATase, ornithine acetyl transferase, ornithine acetyltransferase, ornithine transacetylase
BRENDA pathways: arginine metabolism
KEGG pathways: Biosynthesis of secondary metabolites
MetaCyc pathways: L-arginine biosynthesis II (acetyl cycle); L-ornithine biosynthesis I

Morris, C.J.; Thompson, J.F. Acetyl coenzyme A-glutamate acetyltransferase and N2-acetylornithine-glutamate acetyltransferase of Chlorella (1975), Plant Physiol., 55, 960-967.
Organisms: Chlorella vulgaris
Natural substrates and products: N2-acetyl-L-ornithine + L-glutamate -> L-ornithine + N-acetyl-L-glutamate
KM: 0.2 mM for alpha-N-acetyl-L-ornithine
pH optimum: 8-8.5

Jain, J.C.; Shargool, P.D. A modified assay system for enzymes involved in N-acetyl group transfer reactions: its use to study enzymes involved in ornithine biosynthesis in plants (1984), Anal. Biochem., 138, 25-29.
Organisms: Pisum sativum
Natural substrates and products: N2-acetyl-L-ornithine + L-glutamate -> L-ornithine + N-acetyl-L-glutamate
Inhibitors (-): 2-Methylornithine; N-Bromoacetylornithine
KM: 6.25 mM for alpha-N-acetyl-L-ornithine; 14.65 mM for L-glutamate
Source tissue: cotyledon
Temperature optimum: 37 °C (assay at)

Staub, M.; Denes, G. Mechanism of arginine biosynthesis in Chlamydomonas reinhardti. I. Purification and properties of ornithine acetyltransferase (1966), Biochim. Biophys. Acta, 128, 82-91.
Organisms: Chlamydomonas reinhardtii
Natural substrates and products: N2-acetyl-L-ornithine + L-glutamate <=> L-ornithine + N-acetyl-L-glutamate (first step in arginine biosynthesis)
Substrates and products: N2-acetyl-L-ornithine + H2O -> L-ornithine + acetate (hydrolytic activity is 1% of the transferase activity); N2-acetyl-L-ornithine + L-glutamate <=> L-ornithine + N-acetyl-L-glutamate (specific for L-glutamate and L-ornithine); N2-butyryl-L-ornithine + H2O -> L-ornithine + butyric acid; N2-propionyl-L-ornithine + glutamate -> L-ornithine + N-propionylglutamate
Cofactors: no specific cofactor
Inhibitors (-): not: iodoacetate; p-chloromercuribenzoate
KM: 0.13 mM for L-glutamate; 5.5 mM for alpha-N-acetyl-L-ornithine
Specific activity: 17.7 µmol/min/mg
pH optimum: 7.5-9
Temperature optimum: 37 °C (assay at)
Stability: complete inactivation after dialysis against distilled water or 10 mM phosphate buffer, pH 7.5, for 16 h at 0°C; glutamate decreases stability; N-acetylglutamate stabilizes and protects against inactivating effect of heat and 4 M urea; N2-acetylornithine stabilizes
Storage: 0°C, 30% loss of activity after storage overnight

Meile, L.; Leisinger, T. Enzymes of arginine biosynthesis in methanogenic bacteria (1984), Experientia, 40, 899-900.
Organisms: Methanobrevibacter arboriphilus, Methanococcus vannielii, Methanothermobacter thermautotrophicus
Natural substrates and products: N2-acetyl-L-ornithine + L-glutamate -> L-ornithine + N-acetyl-L-glutamate [Methanothermobacter thermautotrophicus, Methanococcus vannielii, Methanobrevibacter arboriphilus]
Oxidation stability: insensitive to O2 [Methanothermobacter thermautotrophicus, Methanococcus vannielii, Methanobrevibacter arboriphilus]

Kershaw, N.J.; McNaughton, H.J.; Hewitson, K.S.; Hernandez, H.; Griffin, J.; Hughes, C.; Greaves, P.; Barton, B.; Robinson, C.V.; Schofield, C.J. ORF6 from the clavulanic acid gene cluster of Streptomyces clavuligerus has ornithine acetyltransferase activity (2002), Eur. J. Biochem., 269, 2052-2059.
Organisms: Streptomyces clavuligerus
Natural substrates and products: N2-acetyl-L-ornithine + L-glutamate -> L-ornithine + N-acetyl-L-glutamate (first step in arginine biosynthesis)
Substrates and products: N2-acetyl-L-ornithine + L-glutamate -> L-ornithine + N-acetyl-L-glutamate (specific for L-glutamate)
KM: 3.6 mM for alpha-N-acetyl-L-ornithine
Specific activity: 0.087 µmol/min/mg
Subunits: heterotetramer (alpha2beta2, 2 * 19000 + 2 * 25000, SDS-PAGE)
Molecular weight: 19000 Da (alpha2beta2, 2 * 19000 + 2 * 25000, SDS-PAGE); 25000 Da (alpha2beta2, 2 * 19000 + 2 * 25000, SDS-PAGE); 83000 Da (gel filtration)
pH optimum: 7.5-8
Cloning: overexpression in Escherichia coli

Liu, Y.; Van Heeswijck, R.; Hoj, P.; Hoogenraad, N. Purification and characterization of ornithine acetyltransferase from Saccharomyces cerevisiae (1995), Eur. J. Biochem., 228, 291-296.
Organisms: Saccharomyces cerevisiae
Natural substrates and products: N2-acetyl-L-ornithine + L-glutamate <=> L-ornithine + N-acetyl-L-glutamate (first step in arginine biosynthesis)
Substrates and products: N2-acetyl-L-ornithine + L-glutamate <=> L-ornithine + N-acetyl-L-glutamate
KM: 1 mM for alpha-N-acetyl-L-ornithine; 1.5 mM for L-ornithine; 7.2 mM for L-glutamate; 17.1 mM for N-acetylglutamate
Specific activity: 22 µmol/min/mg
Localisation: mitochondrial matrix
Subunits: heterodimer (alphabeta, 1 * 31000 + 1 * 26000, SDS-PAGE)
Molecular weight: 26000 Da (alphabeta, 1 * 31000 + 1 * 26000, SDS-PAGE); 31000 Da (alphabeta, 1 * 31000 + 1 * 26000, SDS-PAGE); 57000 Da (gel filtration)
pH optimum: 7.5
Storage: -20°C, 10% loss activity per week; 4°C, 10% loss activity per week

Marc, F.; Weigel, P.; Legrain, C.; Almeras, Y.; Santrot, M.; Glansdorff, N.; Sakanyan, V. Characterization and kinetic mechanism of mono- and bifunctional ornithine acetyltransferases from thermophilic microorganisms (2000), Eur. J. Biochem., 267, 5217-5226.
Organisms: Geobacillus stearothermophilus, Methanocaldococcus jannaschii, Thermotoga neapolitana
Natural substrates and products: N2-acetyl-L-ornithine + L-glutamate -> L-ornithine + N-acetyl-L-glutamate (first step in arginine biosynthesis) [Geobacillus stearothermophilus, Thermotoga neapolitana, Methanocaldococcus jannaschii]; N2-acetyl-L-ornithine + L-glutamate -> L-ornithine + N-acetyl-L-glutamate (bifunctional enzyme catalyzes also the fifth step of arginine biosynthesis) [Geobacillus stearothermophilus, Thermotoga neapolitana]
Substrates and products: acetyl-CoA + L-glutamate -> CoA + N-acetyl-L-glutamate [Geobacillus stearothermophilus, Thermotoga neapolitana]; N2-acetyl-L-ornithine + L-glutamate -> L-ornithine + N-acetyl-L-glutamate [Geobacillus stearothermophilus, Thermotoga neapolitana, Methanocaldococcus jannaschii]
Inhibitors (-): L-ornithine [Geobacillus stearothermophilus, Methanocaldococcus jannaschii, Thermotoga neapolitana]
KM: 2.7 mM for alpha-N-acetyl-L-ornithine [Geobacillus stearothermophilus]; 8.1 mM for alpha-N-acetyl-L-ornithine [Thermotoga neapolitana]; 9.6 mM for alpha-N-acetyl-L-ornithine [Methanocaldococcus jannaschii]; 11.3 mM for L-glutamate [Methanocaldococcus jannaschii]; 19.2 mM for L-glutamate [Geobacillus stearothermophilus]; 27.9 mM for L-glutamate [Thermotoga neapolitana]
Specific activity: 27 µmol/min/mg [Geobacillus stearothermophilus]; 175 µmol/min/mg [Methanocaldococcus jannaschii]; 290 µmol/min/mg [Thermotoga neapolitana]
Subunits: heterotetramer [Geobacillus stearothermophilus, Thermotoga neapolitana, Methanocaldococcus jannaschii]
pH optimum: 8 [Geobacillus stearothermophilus, Thermotoga neapolitana, Methanocaldococcus jannaschii]
pH range: 7-10 [Geobacillus stearothermophilus, Thermotoga neapolitana, Methanocaldococcus jannaschii]
Temperature optimum: 75 °C [Geobacillus stearothermophilus]; 90 °C [Thermotoga neapolitana]; 95 °C (more than 95°C) [Methanocaldococcus jannaschii]
Cloning: expression in Escherichia coli [Geobacillus stearothermophilus, Thermotoga neapolitana, Methanocaldococcus jannaschii]

Crabeel, M.; Abadjieva, A.; Hilven, P.; Desimpelaere, J.; Soetens, O. Characterization of the Saccharomyces cerevisiae ARG7 gene encoding ornithine acetyltransferase, an enzyme also endowed with acetylglutamate synthase activity (1997), Eur. J. Biochem., 250, 232-241.
Organisms: Saccharomyces cerevisiae
Natural substrates and products: N2-acetyl-L-ornithine + L-glutamate -> L-ornithine + N-acetyl-L-glutamate
Inhibitors (-): L-ornithine
Localisation: mitochondrial matrix
Cloning: expression in Escherichia coli and yeast arg2

Sakanyan, V.; Charlier, D.; Legrain, C.; Kochikyan, A.; Mett, I.; Pierard, A.; Glansdorff, N. Primary structure, partial purification and regulation of key enzymes of the acetyl cycle of arginine biosynthesis in Bacillus stearothermophilus: dual function of ornithine acetyltransferase (1993), J. Gen. Microbiol., 139, 393-402.
Organisms: Geobacillus stearothermophilus
Natural substrates and products: N2-acetyl-L-ornithine + L-glutamate -> L-ornithine + N-acetyl-L-glutamate (first step in arginine biosynthesis); N2-acetyl-L-ornithine + L-glutamate -> L-ornithine + N-acetyl-L-glutamate (bifunctional enzyme catalyzes also the fifth step of arginine biosynthesis)
Substrates and products: N2-acetyl-L-ornithine + H2O -> L-ornithine + acetate; N2-acetyl-L-ornithine + L-glutamate -> L-ornithine + N-acetyl-L-glutamate
Inhibitors (-): L-ornithine
KM: 0.4 mM for alpha-N-acetyl-L-ornithine
Molecular weight: 110000 Da (gel filtration)
Temperature range: 20-65 °C
Thermal stability: 70 °C (inactivation after 20 min)
Cloning: expression in Escherichia coli

Marc, F.; Weigel, P.; Legrain, C.; Glansdorff, N.; Sakanyan, V. An invariant threonine is involved in self-catalyzed cleavage of the precursor protein for ornithine acetyltransferase (2001), J. Biol. Chem., 276, 25404-25410.
Organisms: Geobacillus stearothermophilus
Natural substrates and products: N2-acetyl-L-ornithine + L-glutamate -> L-ornithine + N-acetyl-L-glutamate (first step in arginine biosynthesis); N2-acetyl-L-ornithine + L-glutamate -> L-ornithine + N-acetyl-L-glutamate (bifunctional enzyme catalyzes also the fifth step of arginine biosynthesis)
Substrates and products: N2-acetyl-L-ornithine + L-glutamate -> L-ornithine + N-acetyl-L-glutamate
Subunits: heterotetramer

Abadjieva, A.; Hilven, P.; Pauwels, K.; Crabeel, M. The yeast ARG7 gene product is autoproteolyzed to two subunit peptides, yielding active ornithine acetyltransferase (2000), J. Biol. Chem., 275, 11361-11367.
Organisms: Saccharomyces cerevisiae
Natural substrates and products: N2-acetyl-L-ornithine + L-glutamate -> L-ornithine + N-acetyl-L-glutamate
Localisation: mitochondrial matrix
Subunits: heterodimer (alphabeta, 1 * 31000 + 1 * 26000, SDS-PAGE)
Molecular weight: 26000 Da (alphabeta, 1 * 31000 + 1 * 26000, SDS-PAGE); 31000 Da (alphabeta, 1 * 31000 + 1 * 26000, SDS-PAGE)

Elkins, J.M.; Kershaw, N.J.; Schofield, C.J. X-ray crystal structure of ornithine acetyltransferase from the clavulanic acid biosynthesis gene cluster (2005), Biochem. J., 385, 565-573.
Organisms: Streptomyces clavuligerus
Protein: oat2 (P0DJQ5) (gene orf6)
Reaction and mechanism: N2-acetyl-L-ornithine + L-glutamate = L-ornithine + N-acetyl-L-glutamate (substrate binding structure, oxyanion stabilization mechanism of the enzyme-substrate complex, the ping pong reaction mechanism involves Gly112 and Thr181, active site structure)
Natural substrates and products: N2-acetyl-L-ornithine + L-glutamate <=> L-ornithine + N-acetyl-L-glutamate (step in clavulanic acid biosynthesis via formation of arginine)
Substrates and products: enzyme also shows low hydrolase activity; N2-acetyl-L-ornithine + L-glutamate <=> L-ornithine + N-acetyl-L-glutamate
Post-translational modification: proteolytic modification (enzyme belongs to the N-terminal nucleophile hydrolase class of self-processing acetyltransferases)
Subunits: 2 domain structure, the larger domain consists of an alphabetabetaalpha sandwich typical for N-terminal nucleophile Ntn enzymes; tetramer (alpha2beta2 structure, the interface partly defines the active site)
Crystal structure: purified recombinant native and selenomethionine-labeled enzymes, hanging drop vapour diffusion method, 12 mg/ml protein in 1.1-1.3 M ammonium sulfate, 0.04 M ammonium phosphate, 0.1 M Tris-HCl, pH 8.0, and 5-8% v/v glycerol, and in case of SeMet-enzyme 5 mM DTT, cryoprotection by 25% glycerol and 2.0 M ammonium sulfate, X-ray diffraction structure determination and analysis at 2.8 A resolution
Names used: OAT; ornithine acetyltransferase

Cheng, H.; Grishin, N.V. DOM-fold: a structure with crossing loops found in DmpA, ornithine acetyltransferase, and molybdenum cofactor-binding domain (2005), Protein Sci., 14, 1902-1910.
Organisms: Streptomyces clavuligerus
Subunits: the domain 1 of the enzyme has a socalled DOM-fold, which is a structure with crossing loops with a two-layered beta/alpha architecture of particular topology, also found in the L-aminopeptidase D-Ala-esterase/amidase and the molybdenum cofactor-binding domain, structure-function relationship, comparison of sequence basis for the structure by multiple amino acid sequence alignment, overview
Names used: OAT; ornithine acetyltransferase

Maes, D.; Crabeel, M.; Van De Weerdt, C.; Martial, J.; Peeters, E.; Charlier, D.; Decanniere, K.; Vanhee, C.; Wyns, L.; Zegers, I. Crystallization of ornithine acetyltransferase from yeast by counter-diffusion and preliminary X-ray study (2006), Acta Crystallogr. Sect. F, F62, 1294-1297.
Organisms: Saccharomyces cerevisiae
Crystal structure: crystals grown by either the batch or hanging-drop vapour-diffusion method. The crystals belong to space group P4, with unit-cell parameters a = b = 66.98, c = 427.09 A. The use of the counterdiffusion technique is critical for the production of well ordered crystals

Takahara, K.; Akashi, K.; Yokota, A. Purification and characterization of glutamate N-acetyltransferase involved in citrulline accumulation in wild watermelon (2005), FEBS J., 272, 5353-5364.
Organisms: Citrullus lanatus
Natural substrates and products: N2-acetyl-L-ornithine + L-glutamate -> L-ornithine + N-acetyl-L-glutamate (CLGAT can effectively participate in the biosynthesis of citrulline in leaves of during drought/strong-light stress)
Substrates and products: N2-acetyl-L-ornithine + L-glutamate -> L-ornithine + N-acetyl-L-glutamate
Inhibitors (-): not inhibited by citrulline or arginine at physiologically relevant high concentrations
KM: 3.4 mM for N2-Acetyl-L-ornithine (pH 7.0); 17.8 mM for L-glutamate (pH 7.0)
Specific activity: 4.7 µmol/min/mg (above)
Source tissue: leaf
Post-translational modification: proteolytic modification (the two subunits withj molecular masses of 21300 Da and 23500 Da are derived from a single precursor polypeptide, suggesting that the CLGAT precursor is cleaved autocatalytically at the conserved ATML motif. The first 26-amino acid sequence at the N-terminus of the precursor functions as a chloroplast transit peptide)
Subunits: tetramer (2 * 21300 + 2 * 23500, calculated from sequence)
Molecular weight: 21300 Da (2 * 21300 + 2 * 23500, calculated from sequence); 23500 Da (2 * 21300 + 2 * 23500, calculated from sequence); 90000 Da (gel filtration)
pH optimum: 7
Temperature optimum: 70 °C
Temperature range: 40-80 °C (40°C: about 40% of maximal activity, 80°C: about 45% of maximal activity)
Thermal stability: 70 °C (stable up to)
Names used: CLGAT

Haskins, N.; Panglao, M.; Qu, Q.; Majumdar, H.; Cabrera-Luque, J.; Morizono, H.; Tuchman, M.; Caldovic, L. Inversion of allosteric effect of arginine on N-acetylglutamate synthase, a molecular marker for evolution of tetrapods (2008), BMC Biochem., 9, 24.
Organisms: Mus musculus, Xanthomonas campestris
Substrates and products: N2-acetyl-L-ornithine + L-glutamate -> L-ornithine + N-acetyl-L-glutamate [Mus musculus, Xanthomonas campestris]
Activators (+): L-arginine [Mus musculus]
Inhibitors (-): arginine [Xanthomonas campestris]
Specific activity: 3.2 µmol/min/mg (mutant G362S) [Mus musculus]; 3.2 µmol/min/mg (mutant G362S, presence of 1 mM L-arginine) [Mus musculus]; 3.4 µmol/min/mg (mutant G286P, presence of 1 mM L-arginine) [Xanthomonas campestris]; 3.5 µmol/min/mg (mutant G286P) [Xanthomonas campestris]; 4.3 µmol/min/mg (mutant F35C, presence of 1 mM L-arginine) [Xanthomonas campestris]; 9.7 µmol/min/mg (mutant F35C) [Xanthomonas campestris]; 12.2 µmol/min/mg (mutant F121C) [Mus musculus]; 12.3 µmol/min/mg (wild-type) [Mus musculus]; 12.3 µmol/min/mg (wild-type, presence of 1 mM L-arginine) [Mus musculus]; 12.6 µmol/min/mg (mutant G360P, presence of 1 mM L-arginine) [Mus musculus]; 13 µmol/min/mg (mutant G360P) [Mus musculus]; 13.1 µmol/min/mg (mutant E354A, presence of 1 mM L-arginine) [Mus musculus]; 15.3 µmol/min/mg (mutant F121C, presence of 1 mM L-arginine) [Mus musculus]; 15.5 µmol/min/mg (mutant E354A) [Mus musculus]; 26.7 µmol/min/mg (mutant E280A, presence of 1 mM L-arginine) [Xanthomonas campestris]; 26.9 µmol/min/mg (mutant E280A) [Xanthomonas campestris]; 42.6 µmol/min/mg (mutant G288S, presence of 1 mM L-arginine) [Xanthomonas campestris]; 46 µmol/min/mg (mutant G288S) [Xanthomonas campestris]; 71 µmol/min/mg (wild-type) [Xanthomonas campestris]
Variants: E280A (change of resiude to the corresponding Escherichia coli residue. Mutation abolishes arginine inhibition and decreases synthase activity) [Xanthomonas campestris]; E354A (change of residue to the corresponding Escherichia coli residue. Mutation abolishes arginine activation) [Mus musculus]; F121C (change of residue to the corresponding residue in an arginine-resistant Escherichia coli mutant. Mutation abolishes arginine activation) [Mus musculus]; F35C (change of resiude to the corresponding residue in an arginine-resistant Escherichia coli mutant. Mutation leads to partial inhibition of both synthase and kinase activities by arginine and decrease in synthase activity) [Xanthomonas campestris]; G286P (change of resiude to the corresponding Escherichia coli residue. Mutation abolishes arginine inhibition and decreases synthase activity) [Xanthomonas campestris]; G288S (change of resiude to the corresponding residue in an arginine-resistant Escherichia coli mutant. Mutation abolishes arginine inhibition and decreases synthase activity) [Xanthomonas campestris]; G360P (change of residue to the corresponding Escherichia coli residue. Mutation abolishes arginine activation) [Mus musculus]; G362S (change of residue to the corresponding residue in an arginine-resistant Escherichia coli mutant. Mutation abolishes arginine activation) [Mus musculus]

Sankaranarayanan, R.; Garen, C.R.; Cherney, M.M.; Yuan, M.; Lee, C.; James, M.N. Preliminary X-ray crystallographic analysis of ornithine acetyltransferase (Rv1653) from Mycobacterium tuberculosis (2009), Acta Crystallogr. Sect. F, 65, 173-176.
Organisms: Mycobacterium tuberculosis, Mycobacterium tuberculosis H37Rv
Protein: argJ (P9WPZ3) [Mycobacterium tuberculosis, Mycobacterium tuberculosis H37Rv]
Subunits: x * 41000, calculated [Mycobacterium tuberculosis]
Molecular weight: 41000 Da (x * 41000, calculated) [Mycobacterium tuberculosis]
Crystal structure: diffraction to 1.7 A resolution, space group P212121 [Mycobacterium tuberculosis]
Cloning: expression in Escherichia coli [Mycobacterium tuberculosis]

Iqbal, A.; Clifton, I.J.; Bagonis, M.; Kershaw, N.J.; Domene, C.; Claridge, T.D.; Wharton, C.W.; Schofield, C.J. Anatomy of a simple acyl intermediate in enzyme catalysis: combined biophysical and modeling studies on ornithine acetyl transferase (2009), J. Am. Chem. Soc., 131, 749-757.
Organisms: Streptomyces clavuligerus
Protein: oat2 (P0DJQ5) (isoform OAT2)
Reaction and mechanism: N2-acetyl-L-ornithine + L-glutamate = L-ornithine + N-acetyl-L-glutamate (residue T181 becomes acetylated and the carbonyl oxygen of the acyl-enzyme complex is located in an oxyanion hole and positioned to hydrogen bond with the backbone amide-NH of G112 and the alcohol of T111. Presence of two distinct acyl-enzyme complex structures which can interconvert by movement of the T111 side-chain alcohol hydrogen away from the oxyanion hole to hydrogen bond with the backbone carbonyl of the acylated residue, T181)
Crystal structure: crystallization of OAT2 in the presence of N-alpha-acetyl-L-glutamate leads to a structure in which residue T181 is acetylated, the carbonyl oxygen of the acyl-enzyme complex is located in an oxyanion hole and positioned to hydrogen bond with the backbone amide-NH of G112 and the alcohol of T111. Presence of two distinct acyl-enzyme complex structures. The two acyl-enzyme complex structures can interconvert by movement of the T111 side-chain alcohol hydrogen away from the oxyanion hole to hydrogen bond with the backbone carbonyl of the acylated residue, T181

Dou, W.; Xu, M.; Cai, D.; Zhang, X.; Rao, Z.; Xu, Z. Improvement of L-arginine production by overexpression of a bifunctional ornithine acetyltransferase in Corynebacterium crenatum (2011), Appl. Biochem. Biotechnol., 165, 845-855.
Organisms: Corynebacterium crenatum
Protein: argJ (C1KGU6) (functional study reveals that OATase from Corynebacterium crenatum SYPA5-5 is a bifunctional enzyme with the functions of acetylglutamate synthase and acetylornithine deacetylase)
Substrates and products: N2-acetyl-L-ornithine + L-glutamate -> L-ornithine + N-acetyl-L-glutamate
Function: metabolism (overexpression of a OTase in Corynebacterium crenatum leads to an improvement of L-Arginine production)
Subunits: heterodimer (alpha- and beta-subunits can not self-assemble to active OATase conformation)
Molecular weight: 39700 Da (calculated from cDNA)
pH optimum: 7.5 (assay at)
Temperature optimum: 30 °C (assay at)
Cloning: expressed in Escherichia coli
Names used: argJ; OATase; ornithine acetyltransferase

Sankaranarayanan, R.; Cherney, M.M.; Garen, C.; Garen, G.; Niu, C.; Yuan, M.; James, M.N. The molecular structure of ornithine acetyltransferase from Mycobacterium tuberculosis bound to ornithine, a competitive inhibitor (2010), J. Mol. Biol., 397, 979-990.
Organisms: Mycobacterium tuberculosis, Mycobacterium tuberculosis H37Rv
Protein: argJ (P9WPZ3) [Mycobacterium tuberculosis, Mycobacterium tuberculosis H37Rv]
Inhibitors (-): ornithine [Mycobacterium tuberculosis]
Crystal structure: crystal structures of Mtb OAT in native form and in its complex with ornithine has been determined at 1.7 and 2.4 A resolutions, respectively. Ornithine binding does not alter the structure of Mtb OAT globally. Its presence stabilizes the three C-terminal residues that are disordered and not observed in the native structure. Stabilization of the C-terminal residues by ornithine reduces the size of the active-site pocket volume in the structure of the ORN complex. The interactions of ORN and the protein residues of Mtb OAT unambiguously delineate the active-site residues of this enzyme in Mtb. [Mycobacterium tuberculosis]
Names used: Mtb OAT [Mycobacterium tuberculosis]

Iqbal, A.; Clifton, I.J.; Chowdhury, R.; Ivison, D.; Domene, C.; Schofield, C.J. Structural and biochemical analyses reveal how ornithine acetyl transferase binds acidic and basic amino acid substrates (2011), Org. Biomol. Chem., 9, 6219-6225.
Organisms: Streptomyces clavuligerus
Protein: oat2 (P0DJQ5)
Substrates and products: L-ornithine + N-acetyl-L-glutamate -> N2-acetyl-L-ornithine + L-glutamate
Variants: D150G (autoprocessing to alpha-,beta-subunits: 50% (compared to wild-type 100%), acetyl transferase activity (production of ornithine from N-alpha-acetyl-L-ornithine/L-Glu): 50% (wild-type 100%)); DELTA1389 (autoprocessing to alpha-,beta-subunits: 100% (compared to wild-type 100%), acetyl transferase activity (production of ornithine from N-alpha-acetyl-L-ornithine/L-Glu): 40% (wild-type 100%)); E260A (autoprocessing to alpha-,beta-subunits: not determined (compared to wild-type 100%), acetyl transferase activity (production of ornithine from N-alpha-acetyl-L-ornithine/L-Glu): 40% (wild-type 100%)); K170A (autoprocessing to alpha-,beta-subunits: 0% (compared to wild-type 100%), acetyl transferase activity (production of ornithine from N-alpha-acetyl-L-ornithine/L-Glu): 5% (wild-type 100%)); T148A (autoprocessing to alpha-,beta-subunits: 0% (compared to wild-type 100%), acetyl transferase activity (production of ornithine from N-alpha-acetyl-L-ornithine/L-Glu): 2% (wild-type: 100%)); T149A (autoprocessing to alpha-,beta-subunits: 80% (compared to wild-type 100%), acetyl transferase activity (production of ornithine from N-alpha-acetyl-L-ornithine/L-Glu): 10% (wild-type: 100%))
Crystal structure: crystals of OAT2 in complex with L-Glu are generated. Optimization of crystallization conditions lead to a 2.7 A resolution structure for OAT2 acylated at Thr-181 and in complex with L-Glu (referred to as the acetyl-OAT2-glutamate complex)
Names used: OAT2; ornithine acetyl transferase

Van de Casteele, M.; Demarez, M.; Legrain, C.; Glansdorff, N.; Pierard, A. Pathways of arginine biosynthesis in extreme thermophilic archaeo- and eubacteria (1990), J. Gen. Microbiol., 136, 1177-1183.
Organisms: no activity in Sulfolobus solfataricus

Hao, N.; Mu, J.; Hu, N.; Xu, S.; Shen, P.; Yan, M.; Li, Y.; Xu, L. Implication of ornithine acetyltransferase activity on L-ornithine production in Corynebacterium glutamicum (2016), Biotechnol. Appl. Biochem., 63, 15-21.
Organisms: Corynebacterium glutamicum, Corynebacterium glutamicum ATCC 13032
Protein: argJ (Q59280) (gene argJ) [Corynebacterium glutamicum, Corynebacterium glutamicum ATCC 13032]
Natural substrates and products: N2-acetyl-L-ornithine + L-glutamate -> L-ornithine + N-acetyl-L-glutamate [Corynebacterium glutamicum, Corynebacterium glutamicum ATCC 13032]
Inhibitors (-): L-ornithine (product inhibition) [Corynebacterium glutamicum]
IC50: 5 mM for L-ornithine (pH 7.5, 30°C) [Corynebacterium glutamicum]
Specific activity: 0.004 µmol/min/mg (enzyme activity in argJ-overexpressing strain 1006, pH 7.5, 30°C) [Corynebacterium glutamicum]; 0.008 µmol/min/mg (enzyme activity in mutant strain 1006DELTAargR, pH 7.5, 30°C) [Corynebacterium glutamicum]; 0.015 µmol/min/mg (enzyme activity in mutant strain 1006DELTAargR-DELTAargJ, pH 7.5, 30°C) [Corynebacterium glutamicum]
Variants: inactivation of regulatory repressor argR gene and overexpression of argJ gene, argJ overexpression leads to decreased ornithine acetyltransferase activity due to product inhibition by L-ornithine [Corynebacterium glutamicum]
Cloning: gene argJ, cloning in Escherichia coli strain DH5alpha, recombinant overexpression in Corynebacterium glutamicum strain 1006 [Corynebacterium glutamicum]
Names used: argJ [Corynebacterium glutamicum]; OATase [Corynebacterium glutamicum]; ornithine acetyltransferase [Corynebacterium glutamicum]

Hao, N.; Mu, J.; Hu, N.; Xu, S.; Yan, M.; Li, Y.; Guo, K.; Xu, L. Improvement of L-citrulline production in Corynebacterium glutamicum by ornithine acetyltransferase (2015), J. Ind. Microbiol. Biotechnol., 42, 307-313.
Organisms: Corynebacterium glutamicum, Corynebacterium glutamicum ATCC 13032
Protein: argJ (Q59280) (gene argJ) [Corynebacterium glutamicum, Corynebacterium glutamicum ATCC 13032]
Natural substrates and products: N2-acetyl-L-ornithine + L-glutamate -> L-ornithine + N-acetyl-L-glutamate [Corynebacterium glutamicum, Corynebacterium glutamicum ATCC 13032]
Inhibitors (-): L-citrulline [Corynebacterium glutamicum]
IC50: 30 mM for L-citrulline (pH 7.5, 37°C) [Corynebacterium glutamicum]
Function: metabolism (ArgJ plays a vital role in the L-citrulline biosynthesis. The enzyme exerts feedback inhibition on N-acetylglutamate synthase, pathway overview) [Corynebacterium glutamicum]
Variants: L-citrulline overproduction in Corynebacterium glutamicum engineered strain correlates with expression levels of ArgJ, which plays a vital role in the L-citrulline biosynthesis [Corynebacterium glutamicum]
pH optimum: 7.5 (assay at) [Corynebacterium glutamicum]
Temperature optimum: 37 °C (assay at) [Corynebacterium glutamicum]
Cloning: gene argJ, recombinant overexpression in Corynebacterium glutamicum strain ATCC 13032 [Corynebacterium glutamicum]
Names used: argJ [Corynebacterium glutamicum]; OATase [Corynebacterium glutamicum]; ornithine acetyltransferase [Corynebacterium glutamicum]

Hernandez, V.M.; Girard, L.; Hernandez-Lucas, I.; Vazquez, A.; Ortiz-Ortiz, C.; Diaz, R.; Dunn, M.F. Genetic and biochemical characterization of arginine biosynthesis in Sinorhizobium meliloti 1021 (2015), Microbiology, 161, 1671-1682 .
Organisms: Sinorhizobium meliloti
Protein: argJ (Q92MJ1)
Natural substrates and products: N2-acetyl-L-ornithine + L-glutamate -> L-ornithine + N-acetyl-L-glutamate
Inhibitors (-): L-ornithine
IC50: 2.4 mM for L-ornithine (pH 8.0, 30°C)
KM: 2.1 mM for N2-Acetyl-L-ornithine (pH 8.0, 30°C); 8.2 mM for L-glutamate (pH 8.0, 30°C)
Function: malfunction (inactivation of argJ does not cause arginine auxotrophy or marked growth defects)
Post-translational modification: proteolytic modification (autoproteolysis occurs between A194/T195, which results in generation of alpha and beta polypeptides)
Subunits: tetramer (1 * 23000 (alpha) + 2 * 25000 (beta))
Molecular weight: 88000 Da (gel filtration)
pH optimum: 8 (assay at)
Temperature optimum: 30 °C (assay at)
Names used: argJ

Hao, N.; Mu, J.; Hu, N.; Xu, S.; Shen, P.; Yan, M.; Li, Y.; Xu, L. Implication of ornithine acetyltransferase activity on L-ornithine production in Corynebacterium glutamicum (2016), Biotechnol. Appl. Biochem., 63, 15-21 .
Organisms: Corynebacterium glutamicum, Corynebacterium glutamicum ATCC 13032, Corynebacterium glutamicum DSM 20300, Corynebacterium glutamicum JCM 1318, Corynebacterium glutamicum LMG 3730, Corynebacterium glutamicum NCIMB 10025
Protein: argJ (Q59280) [Corynebacterium glutamicum, Corynebacterium glutamicum ATCC 13032, Corynebacterium glutamicum DSM 20300, Corynebacterium glutamicum JCM 1318, Corynebacterium glutamicum LMG 3730, Corynebacterium glutamicum NCIMB 10025]
Natural substrates and products: N2-acetyl-L-ornithine + L-glutamate -> L-ornithine + N-acetyl-L-glutamate [Corynebacterium glutamicum, Corynebacterium glutamicum LMG 3730, Corynebacterium glutamicum ATCC 13032, Corynebacterium glutamicum JCM 1318, Corynebacterium glutamicum NCIMB 10025, Corynebacterium glutamicum DSM 20300]
Inhibitors (-): L-ornithine (feedback repression of L-ornithine synthesis, inhibition of OATase activity) [Corynebacterium glutamicum]
Function: evolution (the arginine biosynthesis bifunctional protein ArgJ is cleaved via autoproteolysis into the arginine biosynthesis bifunctional protein ArgJ alpha chain and the arginine biosynthesis bifunctional protein ArgJ beta chain, which include the activities of glutamate N-acetyltransferase (EC 2.3.1.35, i.e. ornithine acetyltransferase, OATase, or ornithine transacetylase) and amino-acid acetyltransferase (EC 2.3.1.1, i.e. N-acetylglutamate synthase or AGSase)) [Corynebacterium glutamicum]; metabolism (enzyme ArgJ strongly influences the production of L-ornithine in Corynebacterium glutamicum. L-Ornithine is a nonessential amino acid that is effective in treating liver diseases and in liver protection and wound healing and is capable of strengthening the heart. L-Ornithine is also an important constituent of the urea cycle. As the precursor of L-citrulline and L-arginine, L-ornithine is biosynthesized by the cyclic pathway in five steps through a series of acetylated intermediates in Corynebacterium glutamicum. In the ornithine biosynthetic pathway of Corynebacterium glutamicum, L-ornithine and N-acetylglutamate are produced by ornithine acetyltransferase (OATase, ArgJ) using acetylornithine and glutamate as substrates. Corynebacterium glutamicum possesses a monofunctional ArgJ protein that only exhibits OAT activity, lacks N-acetylglutamate synthetase activity, and only catalyses the fifth step of the L-citrulline biosynthesis pathway, in which glutamate is acetylated by the N-acetylglutamate synthase Cg3035. Inactivating ArgR decreases the feedback repression of L-ornithine synthesis and enhanced L-ornithine production in Corynebacterium glutamicum. Significant increase in L-ornithine concentration under homologous argJ overexpression) [Corynebacterium glutamicum]; physiological function (L-ornithine is biosynthesized by the cyclic pathway in five steps through a series of acetylated intermediates in Corynebacterium glutamicum. In the ornithine biosynthetic pathway, L-ornithine and N-acetylglutamate are produced by ornithine acetyltransferase (OATase, ArgJ) using acetylornithine and L-glutamate as substrates. ArgJ recycles the acetyl group from acetylornithine. Corynebacterium glutamicum possesses a monofunctional ArgJ protein that only exhibits OAT activity, lacks N-acetylglutamate synthetase activity, and only catalyses the fifth step of the L-citrulline biosynthesis pathway, in which glutamate is acetylated by the N-acetylglutamate synthase Cg3035) [Corynebacterium glutamicum]
Post-translational modification: proteolytic modification (the arginine biosynthesis bifunctional protein ArgJ is cleaved via autoproteolysis into the arginine biosynthesis bifunctional protein ArgJ alpha chain and the arginine biosynthesis bifunctional protein ArgJ beta chain, which include the activities of glutamate N-acetyltransferase (EC 2.3.1.35, i.e. ornithine acetyltransferase, OATase, or ornithine transacetylase) and amino-acid acetyltransferase (EC 2.3.1.1, i.e. N-acetylglutamate synthase or AGSase)) [Corynebacterium glutamicum]
Variants: to enhance L-ornithine production, the argJ gene from Corynebacterium glutamicum strain ATCC 13032 is overexpressed. In flask cultures, the resulting strain, Corynebacterium glutamicum strain 1006DELTAargR-argJ, produces 31.6 g/l L-ornithine, which is 54.15% more than that produced by wild-type strain 1006. The OAT activity of mutant strain 1006DELTAargR-argJ is significantly greater than that of wild-type strain 1006 [Corynebacterium glutamicum]
pH optimum: 7.5 (assay at) [Corynebacterium glutamicum]
Cloning: gene argJ, fnctional recombinant expression in Corynebacterium glutamicum mutant strain 1006DELTAargR-argJ, significant increase in L-ornithine concentration under homologous argJ overexpression [Corynebacterium glutamicum]
Names used: argJ [Corynebacterium glutamicum]; OATase [Corynebacterium glutamicum]; ornithine acetyltransferase [Corynebacterium glutamicum]